# potassium voltage-gated channel Eag-related subfamily H member 5
KEGG ortholog K04908
Symbol: KCNH5, KV10.2

## Diseases
  Early infantile epileptic encephalopathy (H00606)

## Functional classification
  KEGG Orthology (KO) > Brite Hierarchies > Protein families: signaling and cellular processes > Ion channels
  Ion channels > Voltage-gated cation channels > Potassium channel, voltage-gated (Kv)

## Genes in model organisms
  Homo sapiens (human): KCNH5
  Mus musculus (house mouse): Kcnh5
  Drosophila melanogaster (fruit fly): eag
  Caenorhabditis elegans (nematode): egl-2
  Rattus norvegicus (rat): Kcnh5
  Danio rerio (zebrafish): kcnh5b, kcnh5a

## Cross-references
  GO: 0005249
  TC: 1.A.1.20.6

## References
  Huang X et al. Voltage-gated potassium channel EAG2 controls mitotic entry and tumor growth in medulloblastoma via regulating cell volume dynamics. Genes Dev 26:1780-96 (2012) doi:10.1101/gad.193789.112
